MNXR169769: reaction in the MetaNetX namespace

Reaction: reduced [NADPH--hemoprotein reductase] + (2S)-2-methylbutanenitrile + O2 = oxidized [NADPH--hemoprotein reductase] + 2-hydroxy-2-methylbutanenitrile + H2O
Not balanced or not checked.
Compounds:
- reduced [NADPH--hemoprotein reductase] (MNXM1090405; rheaG:11964)
- (2S)-2-methylbutanenitrile (MNXM3467; chebi:134630), C5H9N, charge 0, SMILES CC[C@H](C)C#N
- O2 (MNXM735438; chebi:15379), O2, charge 0, SMILES O=O
- oxidized [NADPH--hemoprotein reductase] (MNXM1090406; rheaG:11965)
- 2-hydroxy-2-methylbutanenitrile (MNXM726886; chebi:60954), C5H9NO, charge 0, SMILES CCC(C)(O)C#N
- H2O (WATER; mnx:WATER), H2O, charge 0, SMILES [H]O[H]

The same reaction in each source database:
- Rhea 51948: (2S)-2-methylbutanenitrile + reduced [NADPH--hemoprotein reductase] + O2 = 2-hydroxy-2-methylbutanenitrile + oxidized [NADPH--hemoprotein reductase] + H2O + H(+)
